# Embramine (INN)
KEGG drug D07889

## Properties
Formula: C18H22BrNO
Exact mass: 347.0885
Mol weight: 348.28

## Efficacy
Antiallergic, H1 receptor antagonist

## Targets
HRH1

## Pathways of the targets
Neuroactive ligand-receptor interaction (hsa04080)
Inflammatory mediator regulation of TRP channels (hsa04750)

## Classification
Target-based classification of drugs > G Protein-coupled receptors > Rhodopsin family > Histamine > HRH1

## Cross-references
CAS: 3565-72-8
PubChem: 96024585
LigandBox: D07889
NIKKAJI: J8.149C
